A drug

Properties:
* Formula: C25H35NO5
* Exact mass: 429.2515
* Mol weight: 429.55

Efficacy:
* Antispasmodic, Smooth muscle relaxant, Muscarinic acetylcholine receptor antagonist

Pathways of the targets:
* Calcium signaling pathway (hsa04020)
* cAMP signaling pathway (hsa04024)
* Neuroactive ligand-receptor interaction (hsa04080)
* Cholinergic synapse (hsa04725)

Class:
* Neuropsychiatric agent
* DG01491  Muscarinic cholinergic receptor antagonist

This drug is Mebeverine (INN).
KEGG drug D08160
Also called: Arluy (TN)

Classification:
* Anatomical Therapeutic Chemical (ATC) classification > A ALIMENTARY TRACT AND METABOLISM > A03 DRUGS FOR FUNCTIONAL GASTROINTESTINAL DISORDERS > A03A DRUGS FOR FUNCTIONAL GASTROINTESTINAL DISORDERS > A03AA Synthetic anticholinergics, esters with tertiary amino group > A03AA04 Mebeverine
* Drug groups > Neuropsychiatric agent > DG01491  Muscarinic cholinergic receptor antagonist > DG00030  Mebeverine
* Target-based classification of drugs > G Protein-coupled receptors > Rhodopsin family > Acetylcholine (muscarinic) > CHRM

Comment:
* ATC code: A03AA04
* Chemical structure group: DG00030

Cross-references:
* CAS: 3625-06-7
* PubChem: 96024850
* LigandBox: D08160
* J-GLOBAL: J8.191D
